MNXR182027: quinone reductase

Reaction: NADH (MNXM10) + beta-tocopherol (MNXM4488) = 2,3-dimethyl-6-phytylbenzene-1,4-diol (MNXM4266) + NAD(+) (MNXM8)
Not balanced or not checked.
Compounds:
- NADH (MNXM10; chebi:57945), C21H27N7O14P2, charge -2, SMILES NC(=O)C1=CN([C@@H]2O[C@H](COP(=O)([O-])OP(=O)([O-])OC[C@H]3O[C@@H](N4C=NC5=C4N=CN=C5N)[C@H](O)[C@@H]3O)[C@@H](O)[C@H]2O)C=CC1
- beta-tocopherol (MNXM4488; chebi:47771), C28H48O2, charge 0, SMILES CC1=C2O[C@](C)(CCC[C@H](C)CCC[C@H](C)CCCC(C)C)CCC2=C(C)C(O)=C1
- 2,3-dimethyl-6-phytylbenzene-1,4-diol (MNXM4266; chebi:75921), C28H48O2, charge 0, SMILES CC1=C(O)C=C(C/C=C(\C)CCC[C@H](C)CCC[C@H](C)CCCC(C)C)C(O)=C1C
- NAD(+) (MNXM8; chebi:57540), C21H26N7O14P2, charge -1, SMILES NC(=O)C1=CC=C[N+]([C@@H]2O[C@H](COP(=O)([O-])OP(=O)([O-])OC[C@H]3O[C@@H](N4C=NC5=C4N=CN=C5N)[C@H](O)[C@@H]3O)[C@@H](O)[C@H]2O)=C1
EC numbers: 1.6.5.2 (NAD(P)H dehydrogenase (quinone))

The same reaction in each source database:
- ModelSEED rxn36787 (quinone reductase; DT-diaphorase; NAD(P)H dehydrogenase; NAD(P)H dehydrogenase (quinone); NAD(P)H menadione reductase; NAD(P)H-quinone dehydrogenase; NAD(P)H-quinone oxidoreductase; NAD(P)H2 dehydrogenase (quinone); NAD(P)H: (quinone-acceptor)oxidoreductase; NAD(P)H: menadione oxidoreductase; NAD(P)H:(quinone-acceptor) oxidoreductase; NAD(P)H:quinone oxidoreductase; NADH-menadione reductase; NQO1; NQOR-RXN.c.metaexp.BETA-TOCOPHEROL_DMPBQ_NAD_NADH; QR1; dehydrogenase, reduced nicotinamide adenine dinucleotide (phosphate, quinone); diaphorase; flavoprotein NAD(P)H-quinone reductase; menadione oxidoreductase; menadione reductase; naphthoquinone reductase; p-benzoquinone reductase; phylloquinone reductase; reduced NAD(P)H dehydrogenase; reduced nicotinamide-adenine dinucleotide (phosphate) dehydrogenase; viologen accepting pyridine nucleotide oxidoreductase; vitamin K reductase; vitamin-K reductase): NADH + beta-Tocopherol = NAD + H+ + 2,3-Dimethyl-5-phytylquinol
- ModelSEED rxn36861 (quinone reductase; DT-diaphorase; NAD(P)H dehydrogenase; NAD(P)H dehydrogenase (quinone); NAD(P)H menadione reductase; NAD(P)H-quinone dehydrogenase; NAD(P)H-quinone oxidoreductase; NAD(P)H2 dehydrogenase (quinone); NAD(P)H: (quinone-acceptor)oxidoreductase; NAD(P)H: menadione oxidoreductase; NAD(P)H:(quinone-acceptor) oxidoreductase; NAD(P)H:quinone oxidoreductase; NADH-menadione reductase; NQO1; NQOR-RXN.d.metaexp.BETA-TOCOPHEROL_DMPBQ_NAD_NADH; QR1; dehydrogenase, reduced nicotinamide adenine dinucleotide (phosphate, quinone); diaphorase; flavoprotein NAD(P)H-quinone reductase; menadione oxidoreductase; menadione reductase; naphthoquinone reductase; p-benzoquinone reductase; phylloquinone reductase; reduced NAD(P)H dehydrogenase; reduced nicotinamide-adenine dinucleotide (phosphate) dehydrogenase; viologen accepting pyridine nucleotide oxidoreductase; vitamin K reductase; vitamin-K reductase): NADH + beta-Tocopherol = NAD + H+ + 2,3-Dimethyl-5-phytylquinol
